Organism: Actinobacillus pleuropneumoniae serotype 5b (strain L20)

Sub-pathway: 1-deoxy-D-xylulose 5-phosphate from D-glyceraldehyde 3-phosphate and pyruvate
Step 1 of 1: 1-deoxy-D-xylulose-5-phosphate synthase, gene dxs (APL_0207), UniProt A3MYS9, EC 2.2.1.7
  D-glyceraldehyde 3-phosphate + pyruvate + H(+) = 1-deoxy-D-xylulose 5-phosphate + CO2 [RHEA:12605]
  Cofactors: Mg(2+), thiamine diphosphate
  Function: Catalyzes the acyloin condensation reaction between C atoms 2 and 3 of pyruvate and glyceraldehyde 3-phosphate to yield 1-deoxy-D-xylulose-5-phosphate (DXP).
  Evidence for the pathway: by sequence model

Pathway: 1-deoxy-D-xylulose 5-phosphate biosynthesis (metabolic intermediate biosynthesis) in Actinobacillus pleuropneumoniae serotype 5b (strain L20).
